Reaction: H2O + 6-beta-Furylacryloylamidopenicillanic acid <-> Substituted beta-amino acid (SABIO-RK)

Bacillus cereus: beta-lactamase (EC 3.5.2.6).
  - H2O + 6-beta-Furylacryloylamidopenicillanic acid => Substituted beta-amino acid; rate law Michaelis-Menten; recombinant; pH 7, 20 °C; Km(6-beta-Furylacryloylamidopenicillanic acid) 4.09e-05 ± 2.2e-06 M, kcat/Km(6-beta-Furylacryloylamidopenicillanic acid) 3.64e+07 ± 2.65e+06 M^-1 s^-1, kcat 1491 ± 28 s^-1